teichoic acid D-alanine hydrolase
EC 3.1.1.103
Class: Hydrolases > Acting on ester bonds > Carboxylic-ester hydrolases
Systematic name: teichoic acid D-alanylhydrolase
Also called: fmtA (gene name)

Reaction
  [(4-D-Ala)-(2-GlcNAc)-Rib-ol-P]n-[Gro-P]m-beta-D-ManNAc-(1->4)-alpha-D-GlcNAc-P-peptidoglycan + n H2O = [(2-GlcNAc)-Rib-ol-P]n-[Gro-P]m-beta-D-ManNAc-(1->4)-alpha-D-GlcNAc-P-peptidoglycan + n D-alanine

Reactions in KEGG
  Wall teichoic acid + n H2O <=> Wall teichoic acid + n D-Alanine (R11965)

Substrates
  [(4-D-Ala)-(2-GlcNAc)-Rib-ol-P]n-[Gro-P]m-beta-D-ManNAc-(1->4)-alpha-D-GlcNAc-P-peptidoglycan; H2O

Products
  [(2-GlcNAc)-Rib-ol-P]n-[Gro-P]m-beta-D-ManNAc-(1->4)-alpha-D-GlcNAc-P-peptidoglycan; D-alanine

Comment
  The enzyme, characterized from the bacterium Staphylococcus aureus, removes D-alanine groups from the teichoic acid produced by this organism, thus modulating the electrical charge of the bacterial surface. The activity greatly increases methicillin resistance in MRSA strains.

Orthologs
  teichoic acid D-alanine hydrolase (fmtA, K22580)

History
  EC 3.1.1.103 created 2018

References
  Komatsuzawa H et al. Cloning and characterization of the fmt gene which affects the methicillin resistance level and autolysis in the presence of triton X-100 in methicillin-resistant Staphylococcus aureus. Antimicrob Agents Chemother 41:2355-61 (1997) PMID:9371333
  Qamar A and Golemi-Kotra D. Dual roles of FmtA in Staphylococcus aureus cell wall biosynthesis and autolysis. Antimicrob Agents Chemother 56:3797-805 (2012) PMID:22564846
  Rahman MM et al. The Staphylococcus aureus Methicillin Resistance Factor FmtA Is a d-Amino Esterase That Acts on Teichoic Acids. MBio 7:e02070-15 (2016) PMID:26861022
